EPM2A: pathway-derived functional interactions
Reactome functional interaction network. Organism: Homo sapiens.

- EPM2A acts on and is acted on by [catalysis, same complex, shared input] GYG1, GYS1, PPP1R3C.
- EPM2A is acted on by [catalysis, same complex, shared input] GYG2, GYS2.
- EPM2A is acted on by [catalysis] NHLRC1.
- EPM2A is functionally linked, without direction, to [shared input] RPS27A, UBA52, UBB, UBC.